Organism: Bradyrhizobium sp. (strain BTAi1 / ATCC BAA-1182)

Sub-pathway: glycine from L-serine
Step 1 of 1: Serine hydroxymethyltransferase, gene glyA (BBta_4649), UniProt A5EKI3, EC 2.1.2.1
  (6R)-5,10-methylene-5,6,7,8-tetrahydrofolate + glycine + H2O = (6S)-5,6,7,8-tetrahydrofolate + L-serine [RHEA:15481]
  Cofactors: pyridoxal 5'-phosphate
  Location: Cytoplasm
  Evidence for the pathway: by sequence model

Pathway: glycine biosynthesis (amino-acid biosynthesis) in Bradyrhizobium sp. (strain BTAi1 / ATCC BAA-1182).
